Caption: Intracellular tumorigenic signaling pathway of neurofibromin and mechanism of action of MEK inhibitors. Neurofibromin promotes the conversion of active GTP-bound RAS to the inactive GDP-bound conformation (left). Loss of neurofibromin increases RAS activity and consequently the signaling cascade of the MEK/ERK pathway. MEK inhibitors (selumetinib, mirdametinib, trametinib, and binimetinib) inhibit this protein and block the MAPK signaling cascade (right). ERK, extracellular signal-regulated kinase; GDP, guanidine diphosphate; GRB2, growth factor receptor-bound protein 2; GTP, guanidine triphosphate; MAPK, mitogen-activated protein kinase; MEK, MAPK/extracellular-signal-regulated kinase; NF1, neurofibromin; Raf, serine/threonine-protein kinase; SOS, son of sevenless.
Paper: Novel molecular targeted therapies for patients with neurofibromatosis type 1 with inoperable plexiform neurofibromas: a comprehensive review. I. Solares, et al. ESMO Open. 2021 Aug;6(4):100223. PMC8363824, F1
Pathway figure: Novel molecular targeted therapies for patients with neurofibromatosis type 1 with inoperable plexiform neurofibromas: a comprehensive review
